Curated chemical-gene interactions, Comparative Toxicogenomics Database
Organism: Homo sapiens

The compound results in decreased expression of mRNA:
- CCND1, MYC (PMID 26300391)
- SOCS3 (PMID 34953855)

The compound results in increased expression of mRNA:
- BCL2L1, VEGFA (PMID 26300391)

The compound results in decreased activity of protein:
- JAK2 (PMID 26300391)

Interactions in context:
- JAK2 gene mutant form affects the susceptibility to the compound (PMID 26300391)
- the compound binds to and results in decreased activity of THRA protein (PMID 25752796)

Effects on cell and tissue processes:
- the compound results in decreased cellular metabolic process, in Breast, Cell Line, Tumor (PMID 34953855)
- the compound affects regulation of cell cycle, in HL-60 Cells (PMID 26300391)
- JAK2 gene mutant form affects the reaction [the compound affects regulation of cell cycle], in Cell Line, Tumor (PMID 26300391)

Compound: fedratinib (MeSH C528327)
